A lipid-related gene of Macaca mulatta (LIPID MAPS Proteome Database).

KEGG pathways: Primary bile acid biosynthesis
GO function: iron ion binding (IEA); steroid hydroxylase activity (IEA)
GO process: cholesterol metabolic process (IEA); fatty acid biosynthetic process (IEA)
GO component: integral component of membrane (IEA)
Domains: Fatty_acid_hydroxylase

Name of this entry: CH25H, cholesterol 25-hydroxylase (Macaca mulatta).